CMTR1 (Homo sapiens): relations recorded in HumanCyc
These relations were computed from reaction records, so a cited paper may support only one of the underlying steps.

CMTR1 catalyses a step that follows the step catalysed by MAT1A [PMID 9175157, 20713356]; MAT2A [PMID 9175157, 20713356]; MAT2B [PMID 9175157, 20713356].
CMTR1 catalyses a step that precedes the step catalysed by AHCY [PMID 18769049, 20713356]; AHCYL1 [PMID 20713356]; AHCYL2 [PMID 20713356].